Relations of Homo sapiens RPL26P30 in Comparative Toxicogenomics Database, through Pathway Commons

RPL26P30 is affected by bisphenol A [PMID 29275510]; temozolomide [PMID 31758290].